L-threonine degradation via oxydo-reductase pathway in Shewanella frigidimarina (strain NCIMB 400)

Class: Amino-acid degradation

Sub-pathway: glycine from L-threonine
Step 1 of 2: L-threonine 3-dehydrogenase, gene tdh (Sfri_3939), UniProt Q07W50, EC 1.1.1.103
  L-threonine + NAD(+) = (2S)-2-amino-3-oxobutanoate + NADH + H(+) [RHEA:13161]
  Cofactors: Zn(2+)
  Location: Cytoplasm
  Evidence for the pathway: by sequence model
